MNXR189264: STK7

Reaction: O-phospho-L-serine residue + ADP = [low-density-lipoprotein receptor]-L-serine + H(+) + ATP
Mass and charge balanced.
Compounds:
- O-phospho-L-serine residue (MNXM1101917; chebi:45522), C3H6NO5P*2, charge 0, SMILES [*]N[C@@H](COP(=O)(O)O)C([*])=O
- ADP (MNXM40333; chebi:456216), C10H12N5O10P2, charge -3, SMILES NC1=NC=NC2=C1N=CN2[C@@H]1O[C@H](COP(=O)([O-])OP(=O)([O-])[O-])[C@@H](O)[C@H]1O
- [low-density-lipoprotein receptor]-L-serine (MNXM168201; metacycM:LDL-receptor-L-serine), C3H5NO2*2, charge 0, SMILES [*]N[C@@H](CO)C([*])=O
- H(+) (MNXM1; mnx:PROTON), H, charge 1, SMILES [H+]
- ATP (MNXM3; chebi:30616), C10H12N5O13P3, charge -4, SMILES NC1=NC=NC2=C1N=CN2[C@@H]1O[C@H](COP(=O)([O-])OP(=O)([O-])OP(=O)([O-])[O-])[C@@H](O)[C@H]1O
EC numbers: 2.7.11.29 ([low-density-lipoprotein receptor] kinase)

The same reaction in each source database:
- ModelSEED rxn17690 (STK7; 2.7.11.29-RXN.c; ATP:[low-density-lipoprotein receptor]-L-serine O-phosphotransferase; ATP:low-density-lipoprotein-L-serine O-phosphotransferase; LDL receptor kinase; [low-density-lipoprotein] kinase; low-density lipoprotein kinase; low-density-lipoprotein receptor kinase; low-density-lipoprotein receptor kinase (phosphorylating)): ATP + LDL-receptor-L-serine = ADP + H+ + LDL-receptor-O-phospho-L-serine
